Enzyme: IKBKE (inhibitor of nuclear factor kappa B kinase subunit epsilon)
Organism: Homo sapiens
Source: iPTMnet

Substrates (phosphorylation sites) (15):
- ESR1 (estrogen receptor 1): S167 (neXtProt); S167 (SIGNOR); PMID 19940156
- AKT1 (AKT serine/threonine kinase 1): S473 (neXtProt); T308 (neXtProt); PMID 21464307
- IRF7 (interferon regulatory factor 7): S471 (SIGNOR); S472 (SIGNOR); PMID 10893229
- TRAF3IP2 (TRAF3 interacting protein 2): S328 (neXtProt); S328 (SIGNOR); PMID 21822257
- STAT1 (signal transducer and activator of transcription 1): S727 (SIGNOR); PMID 17502367
- LRRK2 (leucine rich repeat kinase 2): S910 (neXtProt); S935 (neXtProt); PMID 22723946
- FOXO3 (forkhead box O3): S644 (SIGNOR); PMID 23691078
- IRF3 (interferon regulatory factor 3): S396 (neXtProt); PMID 14739303, 16199137, 21138416
- CYLD (CYLD lysine 63 deubiquitinase): S418 (neXtProt); PMID 19481526
- IKBKG (inhibitor of nuclear factor kappa B kinase regulatory subunit gamma): S141 (neXtProt); S148 (neXtProt); S196 (neXtProt); S208 (neXtProt); S247 (neXtProt); T50 (neXtProt); PMID 21138416
- IKBKE (inhibitor of nuclear factor kappa B kinase subunit epsilon): S172 (UniProt); PMID 23478265
- TRAF2 (TNF receptor associated factor 2): S11 (neXtProt); PMID 23007157
- TANK (TRAF family member associated NFKB activator): S100 (neXtProt); S126 (neXtProt); S178 (neXtProt); S208 (neXtProt); S228 (neXtProt); S257 (neXtProt); S406 (neXtProt); S409 (neXtProt); S49 (neXtProt); PMID 10759890, 21138416
- RELA (RELA proto-oncogene, NF-kB subunit): S468 (neXtProt); S536 (neXtProt); S468 (SIGNOR); S536 (SIGNOR); PMID 15489227, 16407239
- NFKBIA (NFKB inhibitor alpha): S36 (HPRD); S32 (neXtProt); S36 (neXtProt); PMID 10421793, 15879144
